32-hydroxy-24,25-dihydrolanosterol
Mus musculus, Comparative Toxicogenomics Database, MeSH C050483

32-hydroxy-24,25-dihydrolanosterol results in decreased activity of protein:
- Hmgcr (PMID 12617470)

Effects on cell and tissue processes:
- 32-hydroxy-24,25-dihydrolanosterol results in decreased sterol biosynthetic process, in Embryo, Mammalian, Hepatocytes, Cells, Cultured (PMID 12617470)
- 32-hydroxy-24,25-dihydrolanosterol results in decreased sterol biosynthetic process, in Fibroblasts, Cell Line (PMID 12617470)
